MNXR206511: reaction in the MetaNetX namespace

Reaction: 1-phosphatidyl-1D-myo-inositol 5-phosphate(3-) + ADP = 1-phosphatidyl-1D-myo-inositol(1-) + ATP
Not balanced or not checked.
Compounds:
- 1-phosphatidyl-1D-myo-inositol 5-phosphate(3-) (MNXM1560360; vmhM:CE5101), C44H75O16P2, charge -3, SMILES CCCCC/C=C/C/C=C/C/C=C/C/C=C/CCC(=O)O[C@H](COC(=O)CCCCCCCCCCCCCCC)COP(=O)([O-])O[C@@H]1[C@@H](O)[C@H](OP(=O)([O-])[O-])[C@@H](O)[C@H](O)[C@H]1O
- ADP (MNXM40333; chebi:456216), C10H12N5O10P2, charge -3, SMILES NC1=NC=NC2=C1N=CN2[C@@H]1O[C@H](COP(=O)([O-])OP(=O)([O-])[O-])[C@@H](O)[C@H]1O
- 1-phosphatidyl-1D-myo-inositol(1-) (MNXM1564054; vmhM:pail_hs), C11H16O13P*2, charge -1, SMILES [*]C(=O)OC[C@H](COP(=O)([O-])O[C@@H]1[C@H](O)[C@H](O)[C@@H](O)[C@H](O)[C@H]1O)OC([*])=O
- ATP (MNXM3; chebi:30616), C10H12N5O13P3, charge -4, SMILES NC1=NC=NC2=C1N=CN2[C@@H]1O[C@H](COP(=O)([O-])OP(=O)([O-])OP(=O)([O-])[O-])[C@@H](O)[C@H]1O

The same reaction in each source database:
- VMH RE1441G: ATP + 1-phosphatidyl-1D-myo-inositol(1-) => h + ADP + 1-phosphatidyl-1D-myo-inositol 5-phosphate(3-)
